Relations of Homo sapiens SUMO2P1 in Comparative Toxicogenomics Database, through Pathway Commons

SUMO2P1 is affected by valproic acid [PMID 19101580].